TunR regulon
Desulfovibrio vulgaris Hildenborough, RegPrecise 3

Biological process: Tungsten homeostasis; Molybdenum homeostasis
Effector: Molybdate; Tungsten
Regulator family: TunR
Regulator locus tag: DVU0179
Regulog: TunR - Desulfovibrionales
Regulator type: Transcription factor
Regulation mode: activator
Size: 4 genes in 3 operons
Method: comparative genomics reconstruction; positions are relative to the first gene's start codon

Regulated operons:
- TunR. Site: CGGTCACCCTCATGGTGACGAACGTGACCG at -102 (score 6.3). Genes: TunR (DVU0179): XerD family transcriptional regulator.
- modA. Site: CGGTCACGTTCGTCACCATGAGGGTGACCG at -132 (score 6.3). Genes: modA (DVU0177): Molybdenum ABC transporter, periplasmic molybdenum-binding protein ModA (TC 3.A.1.8.1).
- modB-modC. Site: CGGTCACCACCCGGCAACATTCCGTGACCA at -219 (score 5.4). Genes: modB (DVU0181): Molybdenum transport system permease protein ModB (TC 3.A.1.8.1); modC (DVU0180): Molybdenum transport ATP-binding protein ModC (TC 3.A.1.8.1).
